# NKX3-1
Organism: Homo sapiens
Identifier: Q99801
Protein name: Homeobox protein Nkx-3.1

Regulation collected from pathway and interaction resources:
DYRK1B (Dual specificity tyrosine-phosphorylation-regulated kinase 1B) inhibits NKX3-1 [PhosphoSite, RLIMS-P, SIGNOR, Sparser, iPTMnet; PMID 25777618, 31213464, 32943441]
PIM1 (Serine/threonine-protein kinase pim-1) acts on NKX3-1 [PhosphoSite, Sparser, iPTMnet; PMID 18757402, 31213464, 34066036]
CSNK2A2 (Casein kinase II subunit alpha') activates NKX3-1 [ELM, PhosphoSite, SIGNOR, iPTMnet; PMID 16581776, 23129228]
AR (Androgen receptor) activates NKX3-1 [SPIKE, Wang; PMID 8943214]
ATM (Serine-protein kinase ATM) inhibits NKX3-1 [PhosphoSite, SIGNOR, iPTMnet; PMID 23890999]
HIPK2 (Homeodomain-interacting protein kinase 2) acts on NKX3-1 [HPRD, PhosphoPoint; PMID 10559189]
LIMK2 (LIM domain kinase 2) inhibits NKX3-1 [SIGNOR, Sparser; PMID 34066036]
PRKCA (Protein kinase C alpha type) activates NKX3-1 [PhosphoSite, SIGNOR, iPTMnet; PMID 11980664]
PTEN (Phosphatidylinositol 3,4,5-trisphosphate 3-phosphatase and dual-specificity protein phosphatase PTEN) activates NKX3-1 [SIGNOR; PMID 31213464]
TAL1 (T-cell acute lymphocytic leukemia protein 1) activates NKX3-1 [SPIKE; PMID 20855495]
Signalling regulators without a cited paper, each activates NKX3-1: FOXA1, KDM3A [Wang]
Signalling regulators without a cited paper, each inhibits NKX3-1: TOPORS [Wang]
NKX3-1 (Homeobox protein Nkx-3.1) induces transcription of NKX3-1 [ExTRI, GOA; PMID 15880262, 16270157, 16763719, 16845664, 19263243, 19886863, 20195545, 20716579, 20855495, 21730289, 23368843]
AR (Androgen receptor) induces transcription of NKX3-1 [DoRothEA-A, ExTRI, IntAct, SIGNOR, TRRUST, DoRothEA confidence A; PMID 11238180, 16697957, 17202838, 17303007, 21730289]
GATA3 (Trans-acting T-cell-specific transcription factor GATA-3) induces transcription of NKX3-1 [ExTRI, NTNU.Curated; PMID 20855495, 22848398]
TAL1 (T-cell acute lymphocytic leukemia protein 1) induces transcription of NKX3-1 [ExTRI, NTNU.Curated, PAZAR, DoRothEA confidence D; PMID 20855495, 22848398]
E2F4 (Transcription factor E2F4) regulates transcription of NKX3-1 [HTRIdb; PMID 17531812]
ERG (Transcriptional regulator ERG) represses transcription of NKX3-1 [SIGNOR; PMID 25277175]
ETS1 (Protein C-ets-1) induces transcription of NKX3-1 [ExTRI, NTNU.Curated, TRRUST, DoRothEA confidence D; PMID 20842667]
HIF1A (Hypoxia-inducible factor 1-alpha) induces transcription of NKX3-1 [GOA; PMID 21056661]
LMO1 (Rhombotin-1) induces transcription of NKX3-1 [NTNU.Curated; PMID 22848398]
LYL1 (Protein lyl-1) induces transcription of NKX3-1 [ExTRI, NTNU.Curated; PMID 22848398]
MSX2 (Homeobox protein MSX-2) induces transcription of NKX3-1 [TRRUST, DoRothEA confidence D; PMID 22848398]
PITX1 (Pituitary homeobox 1) represses transcription of NKX3-1 [TRRUST, DoRothEA confidence D; PMID 21425961]
SOX4 (Transcription factor SOX-4) induces transcription of NKX3-1 [TRRUST, DoRothEA confidence D; PMID 20019190]
TP53 (Cellular tumor antigen p53) represses transcription of NKX3-1 [ExTRI, GEREDB, TRRUST, DoRothEA confidence D; PMID 17202838]
hsa-miR-378b targets the mRNA of NKX3-1 [miRTarBase; PMID 26313654]
Phosphorylation at Ser48 by PRKCA [PhosphoSite, SIGNOR; PMID 11980664]
Phosphorylation at Thr89 by CSNK2A2 [PhosphoSite, SIGNOR; PMID 16581776]; PIM1 [PhosphoSite]
Phosphorylation at Thr93 by CSNK2A2 [PhosphoSite, SIGNOR; PMID 16581776]
Phosphorylation at Thr134 by ATM [PhosphoSite, SIGNOR; PMID 23890999]
Phosphorylation at Thr166 by ATM [PhosphoSite, SIGNOR; PMID 23890999]
Dephosphorylation at Thr179 by PTEN [SIGNOR; PMID 31213464]
Phosphorylation at Ser185 by DYRK1B [PhosphoSite, RLIMS-P, SIGNOR, Sparser; PMID 25777618, 31213464, 32943441]; LIMK2 [SIGNOR, Sparser; PMID 34066036]; PIM1 [PhosphoSite, Sparser; PMID 34066036]
Phosphorylation at Ser186 by PIM1 [PhosphoSite, Sparser; PMID 34066036]; DYRK1B [PhosphoSite]
Phosphorylation at Ser195 by PIM1 [PhosphoSite]
Phosphorylation at Ser196 by PIM1 [PhosphoSite]
Binding partners, no direction known: SPDEF [BioGRID, HINT, HPRD, Lit-BM-17; PMID 18816836, 11809674]; TOP1 [HINT, IntAct; PMID 17234752, 23557481]

Intercellular roles and location: intracellular
SIGNOR pathways: Prostate Cancer